EC 2.3.1.187: acetyl-S-ACP:malonate ACP transferase (BRENDA)
Reaction: an acetyl-[acyl-carrier protein] + malonate = a malonyl-[acyl-carrier protein] + acetate
Class: Transferases > Acyltransferases > Transferring groups other than aminoacyl groups
Synonyms: acetyl-S-ACP:malonate ACP transferase, acetyl-S-ACP:malonate ACP-SH transferase, acetyl-S-acyl carrier protein:malonate acyl carrier protein-SH transferase, acetyl-S-acyl-carrier protein:malonate acyl-carrier-protein-transferase, MadA, malonate/acetyl-CoA transferase, malonate:ACP transferase, malonyl-CoA:ACP transacylase, MdcA, MdcH
MetaCyc pathways: malonate degradation I (biotin-independent); malonate degradation II (biotin-dependent)

Chohnan, S.; Akagi, K.; Takamura, Y. Functions of malonate decarboxylase subunits from Pseudomonas putida (2003), Biosci. Biotechnol. Biochem., 67, 214-217.
Organisms: Pseudomonas putida
Protein: mdcA (Q9Z453) (alpha subunit of malonate decarboxylase complex)
Specific activity: 0.6 µmol/min/mg (alpha subunit of malonate decarboxylase complex); 2.4 µmol/min/mg (native enzyme complex)
Subunits: x * 60000, SDS-PAGE
Molecular weight: 60000 Da (x * 60000, SDS-PAGE)
Cloning: expression in Escherichia coli, coexpression with GroEL/ES

Hoenke, S.; Dimroth, P. Formation of catalytically active acetyl-S-malonate decarboxylase requires malonyl-coenzyme A:acyl carrier protein transacylase as auxiliary enzyme [corrected] (1999), Eur. J. Biochem., 259, 181-187.
Organisms: Klebsiella pneumoniae
Substrates and products: malonyl-CoA + dephospho-CoA -> CoA + malonyl-dephospho-CoA; methylmalonyl-CoA + dephospho-CoA -> CoA + methylmalonyl-dephospho-CoA (transfer proceeds via a covalent methylmalonyl-enzyme intermediate); no substrate: acetyl-CoA
Inhibitors (-): N-ethylmaleimide (preincubation with malonyl-CoA or methylmalonyl-CoA protects)
KM: 0.016 mM for malonyl-CoA (pH 7.0); 0.016 mM for methylmalonyl-CoA (pH 7.0)
Names used: malonyl-CoA:ACP transacylase; MdcH

Koo, J.H.; Kim, Y.S. Functional evaluation of the genes involved in malonate decarboxylation by Acinetobacter calcoaceticus (1999), Eur. J. Biochem., 266, 683-690.
Organisms: Acinetobacter calcoaceticus, Acinetobacter calcoaceticus MdcH
Protein: MdcH [Acinetobacter calcoaceticus, Acinetobacter calcoaceticus MdcH]
Substrates and products: malonyl-CoA + dephospho-CoA -> CoA + malonyl-dephospho-CoA [Acinetobacter calcoaceticus, Acinetobacter calcoaceticus MdcH]; methylmalonyl-CoA + dephospho-CoA -> CoA + methylmalonyl-dephospho-CoA [Acinetobacter calcoaceticus, Acinetobacter calcoaceticus MdcH]
KM: 0.01 mM for methylmalonyl-CoA [Acinetobacter calcoaceticus]; 0.05 mM for malonyl-CoA [Acinetobacter calcoaceticus]
Specific activity: 18.3 µmol/min/mg [Acinetobacter calcoaceticus]
Cloning: expression in Escherichia coli [Acinetobacter calcoaceticus]

Dimroth, P.; Hilbi, H. Enzymic and genetic basis for bacterial growth on malonate (1997), Mol. Microbiol., 25, 3-10.
Organisms: Klebsiella pneumoniae, Malonomonas rubra
Protein: gene mdcA, encoded in the malonate decarboxylase operon mdc [Klebsiella pneumoniae]; gene madA, encoded in the malonate decarboxylase operon mad [Malonomonas rubra]
Natural substrates and products: malonate + acetyl-[acyl-carrier protein] -> acetate + malonyl-[acyl-carrier protein] [Klebsiella pneumoniae, Malonomonas rubra]
Function: metabolism (to achieve decarboxylation of malonate, the key reaction in the decomposition of this compound, the substrate must be activated by the malonate decarboxylase to a malonyl thio-enzyme ester involving an activation module that comprises the acetylation of a specific thiol group of an acyl carrier protein, ACP, and the transfer of the ACP moiety to malonate, yielding malonyl-S-ACP and acetate. The malonyl-S-ACP is subsequently decarboxylated with regeneration of the acetyl-ACP. Malonate decarboxylation pathway, overview) [Klebsiella pneumoniae, Malonomonas rubra]; the acetyl-S-ACP:malonate ACP transferase is a component of the malonate decarboxylase complex [Klebsiella pneumoniae]; the acetyl-S-acyl carrier protein:malonate acyl carrier protein-SH transferase is a component of the malonate decarboxylase complex [Malonomonas rubra]
Subunits: x * 60800, isolated acetyl-S-ACP:malonate ACP transferase C-terminal alpha subunit of the malonate decarboxylase complex, SDS-PAGE [Klebsiella pneumoniae]; x * 61200, isolated acetyl-S-acyl carrier protein:malonate acyl carrier protein-SH transferase moiety of the enzyme complex, SDS-PAGE [Malonomonas rubra]
Molecular weight: 60800 Da (x * 60800, isolated acetyl-S-ACP:malonate ACP transferase C-terminal alpha subunit of the malonate decarboxylase complex, SDS-PAGE) [Klebsiella pneumoniae]; 61200 Da (x * 61200, isolated acetyl-S-acyl carrier protein:malonate acyl carrier protein-SH transferase moiety of the enzyme complex, SDS-PAGE) [Malonomonas rubra]
Cloning: gene mdcA, encoded in the malonate decarboxylase operon mdc, genetic organization [Klebsiella pneumoniae]
Purification: isolated soluble native transferase component of the malonate decarboxylase [Malonomonas rubra]
Names used: acetyl-S-ACP:malonate ACP transferase [Klebsiella pneumoniae]; acetyl-S-acyl carrier protein:malonate acyl carrier protein-SH transferase [Malonomonas rubra]; MadA [Malonomonas rubra]; MdcA [Klebsiella pneumoniae]